CGAS‐STING pathway plays two different roles in liver tumorigenesis
Cellular senescence and senescence‐associated secretory phenotype via the cGAS‐STING signaling pathway in cancer. Tze Mun Loo, et al. Cancer Sci. 2020 Feb;111(2):304-311. PMC7004529, Figure 4

The cGAS‐STING pathway plays two different roles in liver tumorigenesis. DNA damage induces cellular senescence in hepatic stellate cells (HSC) and hepatocytes in the liver. Accumulation of cytosolic DNA leads to activation of the cGAS‐STING pathway, resulting in production of senescence‐associated secretory phenotype (SASP) factors. Short‐term exposure to SASP factors drives recruitment of immune cells to clear pre–malignant cells and senescent cells, thereby preventing tumorigenesis. However, long‐term exposure to SASP factors generates chronic inflammation and promotes tumorigenesis in obese mice

Possible Homo sapiens genes, matched automatically to the figure's text: CGAS
